Prometryne
Danio rerio, Comparative Toxicogenomics Database, MeSH D011400

Prometryne results in decreased expression of mRNA:
- atp5f1b, atp5f1a, atp5mc1, atp5mc3a, atp5mea, atp5pb, atp5pd, atp5po, mt-atp6, mt-atp8, bcl2l1, cat, flt1, flt4, hdac3, isl1a, mbpa, mt-nd1, mt-nd3, mt-nd4, mt-nd4l, ndufa1, ndufa2, ndufs1, ndufs3, ndufs4, ndufs5, ndufs6, ndufs7, neurog1, olig2, pax6b, pparg, prox1a, s100b, sod1, sod2, sod3a, uqcrb, uqcrc1, uqcrfs1, vegfab, vegfd (PMID 36272374)

Prometryne results in increased expression of mRNA:
- casp8, casp9, cxcl18b, cxcl8a, il12ba, ptgs2a, ptgs2b, tnfa (PMID 36272374)

Effects on cell and tissue processes:
- [Prometryne affects embryo development] which results in increased apoptotic process, in Embryo, Nonmammalian, Brain (PMID 36272374)
- [Prometryne affects embryo development] which results in increased apoptotic process, in Embryo, Nonmammalian, Eye (PMID 36272374)
- Prometryne results in increased apoptotic process, in Embryo, Nonmammalian, Brain (PMID 36272374)
- Prometryne results in increased apoptotic process, in Embryo, Nonmammalian, Eye (PMID 36272374)
- Prometryne results in increased apoptotic process, in Embryo, Nonmammalian, Body Regions (PMID 36272374)
- Prometryne affects ATP metabolic process, in Embryo, Nonmammalian (PMID 36272374)
- [Prometryne affects ATP metabolic process] which results in decreased abundance of Adenosine Triphosphate, in Embryo, Nonmammalian (PMID 36272374)
- [Prometryne affects embryo development] which affects axon extension, in Embryo, Nonmammalian, Motor Neurons (PMID 36272374)
- [Prometryne results in decreased neuron development] which results in decreased axon extension, in Embryo, Nonmammalian, Motor Neurons (PMID 36272374)
- Prometryne results in decreased cellular respiration, in Embryo, Nonmammalian (PMID 36272374)
- Prometryne affects embryo development, in Embryo, Nonmammalian, Yolk Sac (PMID 36272374)
- Prometryne affects embryo development, in Embryo, Nonmammalian, Heart (PMID 36272374)
- Prometryne affects embryo development, in Embryo, Nonmammalian, Liver (PMID 36272374)
- [Prometryne affects embryo development] which affects vitellogenesis, in Embryo, Nonmammalian, Yolk Sac (PMID 36272374)
- [Prometryne affects embryo development] which results in decreased heart development, in Embryo, Nonmammalian, Heart (PMID 36272374)
- [Prometryne affects embryo development] which results in decreased liver development, in Embryo, Nonmammalian, Liver (PMID 36272374)
- [Prometryne affects embryo development] which results in decreased vasculature development, in Embryo, Nonmammalian, Cardiovascular System (PMID 36272374)
- Prometryne results in decreased heart development, in Embryo, Nonmammalian, Heart (PMID 36272374)
- Prometryne results in decreased liver development, in Embryo, Nonmammalian, Liver (PMID 36272374)
- Prometryne results in decreased neuron development, in Embryo, Nonmammalian, Motor Neurons (PMID 36272374)
- Prometryne affects reactive oxygen species metabolic process, in Embryo, Nonmammalian (PMID 36272374)
- [Prometryne affects reactive oxygen species metabolic process] which results in increased abundance of Reactive Oxygen Species, in Embryo, Nonmammalian (PMID 36272374)
- Prometryne affects regulation of heart rate, in Embryo, Nonmammalian, Heart (PMID 36272374)
- Prometryne results in decreased vasculature development, in Embryo, Nonmammalian, Cardiovascular System (PMID 36272374)
- Prometryne results in decreased vasculature development, in Embryo, Nonmammalian, Brain (PMID 36272374)
- Prometryne results in decreased vitellogenesis, in Embryo, Nonmammalian, Yolk Sac (PMID 36272374)
